MNXR170001: reaction in the MetaNetX namespace

Reaction: D-erythrulose (MNXM3572) = D-erythrose (MNXM737002)
Mass and charge balanced.
Compounds:
- D-erythrulose (MNXM3572; chebi:16023), C4H8O4, charge 0, SMILES O=C(CO)[C@H](O)CO
- D-erythrose (MNXM737002; chebi:27904), C4H8O4, charge 0, SMILES O=C[C@H](O)[C@H](O)CO

The same reaction in each source database:
- Rhea 53180: D-erythrose = D-erythrulose
